a holo [SpnA polyketide synthase] (cpd48942) in ModelSEED biochemistry

formula C14H26N3O8PR2S, charge 0; SMILES *[NH2+][C@@H](COP(=O)([O-])OCC(C)(C)[C@@H](O)C(=O)NCCC(=O)NCCS)C(*)=O

MetaCyc SpnA-PKS

Formed in:
- 2 NADPH + 3 H+ + Malonyl-CoA + 3-hydroxy-pentanoyl-[SpnA polyketide synthase] + a holo [SpnB polyketide synthase] <=> H2O + 2 NADP + CoA + CO2 + 5-hydroxy-heptanoyl-[SpnB polyketide synthase] + a holo [SpnA polyketide synthase] (rxn57854)
Consumed in:
- H+ + D-methylmalonyl-CoA + a holo [SpnA polyketide synthase] <=> CoA + CO2 + propanoyl-[SpnA polyketide synthase] (rxn58192)